YOL075C (SGD:S000005435)
Organism: Saccharomyces cerevisiae S288C
Type: Gene Ontology causal activity model

Annotated activities:
- YOL075C has no recorded biological process [no data found: GO_REF:0000015]
- YOL075C has no recorded molecular function [no data found: GO_REF:0000015]
Other statements:
- YOL075C (located in cell periphery) [high throughput direct assay: PMID 26928762]
- YOL075C (located in fungal-type vacuole membrane) [direct assay: PMID 23658021]